MNXR103669: RE2426

Reaction: melatonin (MNXM726720) + H2O (WATER) = 6-hydroxymelatonin (MNXM730977)
Not balanced or not checked.

The same reaction in each source database:
- BiGG RE2426C (RE2426): 2 H+ + 6hoxmelatn c = H2O H2O + Melatn c
- VMH RE2426C: Water + melatonin => 2 h + 6-Hydroxymelatonin
